# trans-ferulate:CoASH ligase (ATP-hydrolysing)
KEGG reaction R05744

[Equation]
Ferulate + CoA + ATP <=> Feruloyl-CoA + Products of ATP breakdown

[Compounds]
ATP (C00002, C10H16N5O13P3)
CoA (C00010, C21H36N7O16P3S)
Feruloyl-CoA (C00406, C31H44N7O19P3S)
Ferulate (C01494, C10H10O4)
Products of ATP breakdown (C07305)

[Substrate-product pairs]
CoA / Feruloyl-CoA (RC00004)
Feruloyl-CoA / Ferulate (RC00131)

[Pathways]
Aminobenzoate degradation (map00627)
Metabolic pathways (map01100)
Microbial metabolism in diverse environments (map01120)

[Enzymes]
trans-feruloyl-CoA synthase (EC 6.2.1.34)

[Orthologs]
trans-feruloyl-CoA synthase (fcs, K12508)

[Comment]
It has not yet been established whether AMP + diphosphate or ADP +
phosphate are formed in this reaction.
